References for The Stretch-activated Calcium Channel Auxiliary Protein, Mid1 (Mid1) Family (TC 8.A.41)
============================================================

Bormann, J. and P. Tudzynski. (2009). Deletion of Mid1, a putative stretch-activated calcium channel in Claviceps purpurea, affects vegetative growth, cell wall synthesis and virulence. Microbiology 155: 3922-3933.
Cavinder, B., A. Hamam, R.R. Lew, and F. Trail. (2011). Mid1, a mechanosensitive calcium ion channel, affects growth, development, and ascospore discharge in the filamentous fungus Gibberella zeae. Eukaryot. Cell. 10: 832-841.
Lew, R.R., Z. Abbas, M.I. Anderca, and S.J. Free. (2008). Phenotype of a mechanosensitive channel mutant, mid-1, in a filamentous fungus, Neurospora crassa. Eukaryot. Cell. 7: 647-655.
Liu, M. and A. Gelli. (2008). Elongation factor 3, EF3, associates with the calcium channel Cch1 and targets Cch1 to the plasma membrane in Cryptococcus neoformans. Eukaryot. Cell. 7: 1118-1126.